EC 3.1.3.16: protein-serine/threonine phosphatase (BRENDA) (part 10 of 30)
Reaction: [a protein]-serine/threonine phosphate + H2O = [a protein]-serine/threonine + phosphate

Metals and ions (continued):
- Mn2+ (activates); Homo sapiens [Amsailale 2014]
- Mn2+ (activates, 40fold more effective than Mg2+ at pH 9.5); Salmonella enterica [Lai 2005]
- Mn2+ (activating effect at 2 mM); Homo sapiens [Xie 2006]
- Mn2+ (activation); Pisum sativum, Meleagris gallopavo, Mammalia, Oryctolagus cuniculus, Bos taurus, Homo sapiens, Sus scrofa, Rattus norvegicus, Gallus gallus, Amylomyces rouxii, Lambdavirus lambda, Methanosarcina thermophila [Miernyk 1987, Ballou 1986, Paris 1984, Simonelli 1985, Takeda 1985, Pato 1985, Hegardt 1986, Martin 1987, Kramer 1987, Merat 1987, Kanayama 1985, Seigelchifer 1984, Barik 1993, Marley 1996, Solow 1997]
- Mn2+ (active only in presence of Mn2+, optimal concentration 5-6 mM, inactive in presence of other divalent metal ions); Pseudomonas aeruginosa [Mukhopadhyay 1999]
- Mn2+ (activity is dependent on the presence of divalent ions such as Mn2+, Co2+, Ni2+, or Mg2+. Mn2+ is the most effective divalent metal ion. Maximal activation is induced at concentrations in the range of 0.5 to 1 mM); Pyrodictium abyssi [Mai 1998]
- Mn2+ (better activator than Mg2+); Homo sapiens [Cheng 2001]
- Mn2+ (calcineurin A, strictly dependent on Mn2+ or Mg2+ or Ca2+); Dictyostelium discoideum [Hellstern 1997]
- Mn2+ (dependent); Homo sapiens [Dai 2006, Rogers 2006]
- Mn2+ (dependent on); Homo sapiens [Lu 2008]
- Mn2+ (dependent on, required for enzyme activity); Mycoplasmopsis synoviae [Menegatti 2015]
- Mn2+ (dependent, replacement of Mn2+ with other divalent cations lowers the activity of the enzyme); Saccharomyces cerevisiae [Pilecki 2000]
- Mn2+ (depending on source of enzyme and substrate); Mammalia, Oryctolagus cuniculus [Ballou 1986]
- Mn2+ (highly activating, PphC (YegK) is a Mn2+-dependent PP2C-like phosphatase, best at 1-2 mM); Escherichia coli [Rajagopalan 2018]
- Mn2+ (isozyme PP1 activity is dependent on Mn2+ with 2.1fold stimulation at 3 mM); Homo sapiens [Xie 2009]
- Mn2+ (isozyme PP2A contains two Mn2+ and isozyme PP1 contains one Mn2+ at the centre of the catalytic site); Homo sapiens [Wang 2008c]
- Mn2+ (metal required for activity. Order of decreasing efficiency: Mg2+, Mn2+, Na+); Pseudomonas aeruginosa [Shankar 1995]
- Mn2+ (required); Synechocystis sp. [Li 2005]
- Mn2+ (required by phosphatase PfPP2A); Plasmodium falciparum [Dobson 1999]
- Mn2+ (required for activity); Saccharomyces cerevisiae [Suhre 2006]
- Mn2+ (required for full activiy); Gallus gallus [Terrak 2004]
- Mn2+ (slight stimulation); Bos taurus [Zuo 2010]
- Mn2+ (stimulates); Saccharolobus solfataricus [Kennelly 1993]
- Mn2+ (the catalytic active site contains two Mn2+ ions, Mn2+-bound enzyme always exhibits the highest activity and stability); Homo sapiens [Peti 2013]
- Mn2+ (the enzyme contains a two-metal center); Mycobacterium tuberculosis [Pullen 2004]
- Mn2+ (the enzyme requires a divalent metal ion for activity. The highest activity is observed with Cu2+, followed by Mn2+, Ni2+, Mg2+, Cd2+and Co2+, in the presence of EGTA. When EGTA is replaced by EDTA, activity can be observed. In the absence of divalent metal ions the enzyme is inactive); Sulfolobus acidocaldarius [Reimann 2013]
- Na+ (metal required for activity. Order of decreasing efficiency: Mg2+, Mn2+, Na+); Pseudomonas aeruginosa [Shankar 1995]
- Ni2+; Oryctolagus cuniculus, Homo sapiens [Swiatek 2000, Cheng 2001]
- Ni2+ (20 mM, stimulation is about 5% compared to that with Mn2+); Haloferax volcanii [Oxenrider 1993]
- Ni2+ (PP2B but not PP1 is stimulated by Ni2+); Homo sapiens [Xie 2009]
- Ni2+ (activation); Mammalia, Oryctolagus cuniculus, Bos taurus, Lambdavirus lambda, Rattus norvegicus, Methanosarcina thermophila [Ballou 1986, Klee 1985, Merat 1987, Barik 1993, Haddy 1994, Solow 1997]
- Ni2+ (activity is dependent on the presence of divalent ions such as Mn2+, Co2+, Ni2+, or Mg2+. Mn2+, Co2+, Ni2+ are much more effective than Mg2+. Maximal activation is induced at concentrations in the range of 0.5 to 1 mM); Pyrodictium abyssi [Mai 1998]
- Ni2+ (best activator); Homo sapiens [Cheng 2001]
- Ni2+ (best activator for P5); Homo sapiens [Cheng 2001]
- Ni2+ (phosphatase PfPP2A, Ni2+ can replace Mn2+ in activation); Plasmodium falciparum [Dobson 1999]
- Ni2+ (stimulates); Saccharolobus solfataricus [Kennelly 1993]
- Ni2+ (strong activation); Bos taurus [Zuo 2010]
- Ni2+ (the enzyme requires a divalent metal ion for activity. The highest activity is observed with Cu2+, followed by Mn2+, Ni2+, Mg2+, Cd2+and Co2+, in the presence of EGTA. When EGTA is replaced by EDTA, activity can be observed. In the absence of divalent metal ions the enzyme is inactive); Sulfolobus acidocaldarius [Reimann 2013]
- Zn2+; Mammalia, Bos taurus, Homo sapiens, Saccharomyces boulardii (nom. inval.) [Klee 1985, Merat 1987, Cheng 2001, Buts 2006]
- Zn2+ (isozyme PP2B contains one Zn2+ at the centre of the catalytic site); Homo sapiens [Wang 2008c]
- Zn2+ (phosphatase 2B, i.e. calcineurin, metalloenzyme); Mammalia [Pallen 1985]
- Zn2+ (trace amounts); Homo sapiens [Swingle 2004]

Activators (+):
- PAPP2C and its association with phytochromes is enhanced by red light; Arabidopsis thaliana [Phee 2008]
- PKA is known to phosphorylate and activate PP2A in brain; Homo sapiens [Eto 2009]
- activation of Ppp involves translocation from the nucleus to the cytoplasm, activation mechanism, overview; Homo sapiens [Zeke 2005]
- an increase in PP5 protein levels is observed following prolonged hypoxia or treatment with reagents that induce oxidative stress; Homo sapiens [Golden 2008b]
- association of PP2A with transforming growth factor-beta-activated kinase 1 is enhanced by transforming growth factor-beta 1 stimulation; Mus musculus [Kim 2008]
- butyrate induces expression of protein phosphatase when treated to the cell; Mus musculus [Belakavadi 2007]
- nerve growth factor is required for PP activation in vivo; Rattus norvegicus [Plummer 2005]
- prolonged hypoxia increases the enzyme expression via activation of a specific transcription factor, the hypoxia-inducible factor-1; Homo sapiens [Zhou 2004]
- regulated by phosphorylation, phosphatase 2B; Bos taurus [King 1984]
- study of effects of D-glucose 6-phosphate on activating compounds; Bos taurus [Nakai 1974]
- study of effects of MgCl2 in presence of AMP, ADP, ATP, UMP, UDP, UTP, or citrate; Bos taurus [Nakai 1974]
- the activity of PP2A is regulated by the bound B56 subunit; Xenopus laevis [Baek 2007]
- the enzyme is stimulated by the T-cell receptor; Homo sapiens [Tumlin 2009]
- the expression of CaPTC8 is positively responsive to high temperature or serum-stimulated filamentous growth; Candida albicans [Fan 2009]
- (5Z,8Z,14Z)-11,12-epoxyeicosatrienoic acid (increases activity 3fold at 0.001 mM); Rattus norvegicus [Dimitropoulou 2007]
- 2-mercaptoethanol (activation); Oryctolagus cuniculus [Waelkens 1987a]
- 2-mercaptoethanol (phosphatase activity is increased to up to 49-62% by 3 mM); Rattus norvegicus [Foley 2007]
- abscisic acid (response to abscisic acid stimulus); Arabidopsis thaliana [Cheng 2009]
- adenylyl cyclase AC8 (from Rattus norvegicus); Mus musculus [Crossthwaite 2006]
- ADP (1.4 mM, 30°C, pH 7.5, 104% relative activity with histone as substrate); Bos taurus [Nakai 1974]
- AMP (1.4 mM, 30°C, pH 7.5, 102% relative activity with histone as substrate); Bos taurus [Nakai 1974]
- arachidonic acid; Trypanosoma brucei, Plasmodium falciparum, Solanum lycopersicum, Leishmania major [Chaudhuri 2001, Lindenthal 2002, de la Fuente van Bentem 2003, Norris-Mullins 2014]
- arachidonic acid (activation mechanism by prompting an alternate conformation of the TPR domain, destabilising the TPR domain-enzyme interface); Homo sapiens [Yang 2005]
- arachidonic acid (causes loss of heat shock protein interaction and increases Ppp5 activity, the effect of arachidonic acid on Ppp5 is increased by Rho kinase inhibitor Y27632, which is not affecting alone); Homo sapiens [Zeke 2005]
- arachidonic acid (stimulation of dephosphorylation of phosphorylated myelin basic protein but not phosphorylated casein); Saccharomyces cerevisiae [Jeong 2003]
- arachidoyl coenzyme A (stimulation of dephosphorylation of phosphorylated myelin basic protein but not phosphorylated casein); Saccharomyces cerevisiae [Jeong 2003]
- ATP (1.4 mM, 30°C, pH 7.5, 107% relative activity with histone as substrate); Bos taurus [Nakai 1974]
- bovine serum albumin (10 mg/ml, 30°C, pH 7.5, 112% relative activity with histone as substrate); Bos taurus [Nakai 1974]
- C2-ceramide (potent PP2A activator); Homo sapiens [Deng 2009a]
- C6-ceramide (activates in vivo and 2-3fold in vitro, blocked by protein phosphatase inhibitor-2, i.e. I-2, ceramide prevents retinoblastoma gene product pRb hyperphosphorylation by PP1 activation); Rattus norvegicus [Plummer 2005]
- CaCl2 (14 mM, 30°C, pH 7.5, relative activity 126% with glycogen synthase D as substrate and 232% with histone as substrate compared to no addition); Bos taurus [Nakai 1974]
- Calmodulin; Physcomitrium patens, Homo sapiens, Schizosaccharomyces pombe, Candida albicans, Cryptococcus neoformans [Takezawa 2003, Cohen 2004, Hilioti 2004]
- Calmodulin (calcineurin is a Ca2+/calmodulin-activated Ser/Thr phosphatase); Caenorhabditis elegans [Lee 2009]
- Calmodulin (calcineurin is a calcium- and calmodulin-dependent enzyme); Homo sapiens [Hoffman 2017]
- Calmodulin (calcineurin is dependent on Ca2+/calmodulin); Mus musculus, Gallus gallus, Homo sapiens [Luo 2008, Matta 2008, Juhasz 2009, Erdmann 2010]
- Calmodulin (dependent on); Bos taurus [Zuo 2010]
- cAMP (1 mM, 30°C, pH 7.5, 115% relative activity with glycogen synthase D as substrate); Bos taurus [Nakai 1974]
- ceramide (ceramide induces increase of PP2A activity); Rattus norvegicus [Zhao 2008]
- chlorogenic acid (PP2B but not PP1 is stimulated 4fold by 0.1 mM chlorogenic acid); Homo sapiens [Xie 2009]
- D-glucosamine 6-phosphate (1.4 mM, 30°C, pH7.5, relative activity 109% with glycogen synthase D as substrate, 117% with histone as substrate, and 102% with phosphorylase a as substrate compared to no addition); Bos taurus [Nakai 1974]
- D-glucose (1.4 mM, 30°C, pH7.5, relative activity 109% with glycogen synthase D as substrate, 101% with histone as substrate, and 106% with phosphorylase a as substrate compared to no addition); Bos taurus [Nakai 1974]
- D-glucose 6-phosphate (1.4 mM, 30°C, pH 7.5, 109% relative activity with phosphorylase a as substrate); Bos taurus [Nakai 1974]
- Detergents (e.g. Triton, SDS, activation); Oryctolagus cuniculus [Waelkens 1987a]
- dithiothreitol (20 mM, 24% activation); Yarrowia lipolytica [Jolivet 1998]
- dithiothreitol (phosphatase activity is increased to up to 49-62% by 0.3 mM); Rattus norvegicus [Foley 2007]
- docetaxel (docetaxel induces increase in activity of protein phosphatase 2 subgroups); Homo sapiens [Sahin 2008]
- DP71L protein (expression of DP71L leads to PP1 activation in vivo); Sus scrofa [Rivera 2007]
- DTT; Arabidopsis thaliana [Andreeva 2001a]
- EDTA (14 mM, 30°C, pH 7.5, 175% relative activity with histone as substrate); Bos taurus [Nakai 1974]
- EGTA (14 mM, 30°C, pH 7.5, 127% relative activity with histone as substrate); Bos taurus [Nakai 1974]
- ERK-2 (association with ERK-2 results in catalytic activation of Pac-1); Homo sapiens [Pulido 2008]
- estrogen (estrogen maintains the function of PP1, PP2A, and calcineurin); Homo sapiens [Yi 2008]
- estrogen (estrogen maintains the function of isozymes PP1, PP2A, and calcineurin); Rattus norvegicus [Yi 2008]
- ethanol (activation); Oryctolagus cuniculus [Waelkens 1987a]
- fatty acids; Trypanosoma brucei, Plasmodium falciparum [Chinkers 2004]
- gelatin (1 mg/ml, 30°C, pH 7.5, 128% relative activity with glycogen synthase D as substrate, with 10 mg/ml 110% relative activity); Bos taurus [Nakai 1974]
- heparin (causes dissociation to alpha1, beta1 and hence stimulation); Homo sapiens [Usui 1988]
- heparin (depending on substrate); Oryctolagus cuniculus [Kramer 1987]
- histone; Oryctolagus cuniculus, Sus scrofa [Ballou 1986, Schlender 1985, Tung 1985]
- histone (activation, depending on substrate); Oryctolagus cuniculus [Kramer 1987]
- histone H1 (increased activity); Zea mays [Awotunde 2000]
- HSP70 (heat shock protein, activation of Ppp5 by dissociation from Hsp70); Homo sapiens [Zeke 2005]
- Hsp90 (heat shock protein, activation mechanism via interruption of the TPR domain interactions); Homo sapiens [Yang 2005]
- Hsp90 (heat shock protein, activation of Ppp5 by dissociation from Hsp90); Homo sapiens [Zeke 2005]
- Inhibitor-2 (stimulation of phosphatase PP3); Bos taurus [Honkanen 1991]
- linoleic acid; Solanum lycopersicum [de la Fuente van Bentem 2003]
- linoleic acid (increases PP2A expression rate); Homo sapiens [Miglietta 2006]
- linoleic acid (stimulation of dephosphorylation of phosphorylated myelin basic protein but not phosphorylated casein); Saccharomyces cerevisiae [Jeong 2003]
- linolenic acid; Solanum lycopersicum [de la Fuente van Bentem 2003]
- lipopolysaccharide (lipopolysaccharide stimulation induces the expression of PP4); Homo sapiens [Chen 2008a]
- MgCl2 (14 mM, 30°C, pH 7.5, relative activity 256% with glycogen synthase D as substrate and 238% with histone as substrate compared to no addition); Bos taurus [Nakai 1974]
- MnCl2 (14 mM, 30°C, pH 7.5, relative activity 361% with glycogen synthase D as substrate and 280% with histone as substrate compared to no addition); Bos taurus [Nakai 1974]
- Na2SO4 (14 mM, 30°C, pH 7.5, relative activity 152% with histone as substrate compared to no addition); Bos taurus [Nakai 1974]
- NaCl (14 mM, 30°C, pH 7.5, relative activity 102% with glycogen synthase D as substrate and 108% with histone as substrate compared to no addition); Bos taurus [Nakai 1974]
- NaCl (the transcription of the PTC8 gene is induced with moderate salt concentration environments (0.75 M or 1.0 M NaCl) in Candida albicans cells, and is repressed under high osmolarity); Candida albicans [Fan 2009]
- nocodazole (causes loss of heat shock protein interaction and increases Ppp5 activity); Homo sapiens [Zeke 2005]
- nuclear inhibitor of protein phosphatase-1 (NIPP1 directs PP1 to dephosphorylate the U2 small nuclear ribonucleoprotein particle component, spliceosome-associated protein 155, Sap155); Homo sapiens [Tanuma 2008]
- oleic acid; Plasmodium falciparum, Solanum lycopersicum [Lindenthal 2002, de la Fuente van Bentem 2003]
- oleic acid (stimulation of dephosphorylation of phosphorylated myelin basic protein but not phosphorylated casein); Saccharomyces cerevisiae [Jeong 2003]
- paclitaxel (paclitaxel induces the increase in the activity of protein phosphatase 1); Homo sapiens [Sahin 2008]
- palmitoleic acid (stimulation of dephosphorylation of phosphorylated myelin basic protein but not phosphorylated casein); Saccharomyces cerevisiae [Jeong 2003]
- poly-L-lysine; Zea mays [Dong 2001]
- Polycations (e.g. polylysine, protamine, polyarginine, activation); Oryctolagus cuniculus [Waelkens 1987a]
- polylysine (increased activity); Zea mays [Awotunde 2000]
- polylysine (inhibition with substrate myelin basic protein, activation with substrate p-nitrophenyl phosphate); Arabidopsis thaliana [Kutuzov 1998]
- Ppm1p (regulates the assembly of PP2A heterotrimers); Saccharomyces cerevisiae [Li 2008]
- protamine; Zea mays [Dong 2001]
- protamine (in the presence of ammonium sulfate); Zea mays [Awotunde 2000]

References:
[Miernyk 1987] Miernyk, J.A.; Randall, D.D. Some properties of pea mitochondrial phospho-pyruvate dehydrogenase-phosphatase (1987), Plant Physiol., 83, 311-315.
[Ballou 1986] Ballou, L.M.; Fischer, E.H. Phosphoprotein phosphatases (1986), The Enzymes, 3rd Ed. (Boyer, P. D. , ed.), 17, 311-361.
[Paris 1984] Paris, H.; Ganapathi, M.K.; Silberman, S.R.; Aylward, J.H.; Lee, E.Y.C. Isolation and characterization of a high molecular weight protein phosphatase from rabbit skeletal muscle (1984), J. Biol. Chem., 259, 7510-7518.
[Klee 1985] Klee, C.B.; Krinks, M.H.; Manalan, A.S.; Draetta, G.F.; Newton, D.L. Control of calcineurin protein phosphatase activity (1985), Adv. Protein Phosphatases, 1, 135-146.
[Pallen 1985] Pallen, C.J.; Sharma, R.K.; Matsui, H.M.; Wang, J.H. Substrate specificity and metal activation of calcineurin (1985), Adv. Protein Phosphatases, 1, 147-162.
[Simonelli 1985] Simonelli, P.F.; Li, H.G. Regulation of calmodulin-dependent phosphoprotein phosphatase (calcineurin) by synergistic action of Ca(II), calmodulin, and Mg(II) or transition metal ions (1985), Adv. Protein Phosphatases, 1, 175-190.
[Takeda 1985] Takeda, M.; Usui, H.; Imazu, M.; Imanoka, T.; Kinohara, N.; Tsukamoto, H.; Maeta, K. The interaction and function of subunits in protein phosphatase 2A from pig heart and human erythrocyte (1985), Adv. Protein Phosphatases, 1, 215-233.
[Schlender 1985] Schlender, K.K.; Wilson, S.E.; Thysseril, T.J.; Mellgren, R.L. Characterization of polycation-stimulated phosphoprotein phosphatase (1985), Adv. Protein Phosphatases, 1, 311-326.
[Pato 1985] Pato, M.D. Properties of the smooth muscle phosphatase from turkey gizzard (1985), Adv. Protein Phosphatases, 1, 367-382.
[Hegardt 1986] Hegardt, F.G. Regulation of rat liver HMG-CoA reductase by reductase kinase and the cytosolic and microsomal protein phosphatases (1986), Adv. Protein Phosphatases, 3, 1-30.
[Martin 1987] Martin, B.L.; Graves, D.J. The chemical mechanism of calcineurin: A model for phosphotyrosyl protein phosphatases (1987), Adv. Protein Phosphatases, 4, 95-125.
[Kramer 1987] Kramer, G.; Chen, S.C.; Wollny, E.; Hardesty, B. Characterization of a high molecular weight phosphatase from rabbit reticulocytes (1987), Adv. Protein Phosphatases, 4, 269-292.
[Usui 1988] Usui, H.; Imazu, M.; Maeta, K.; Tsukamoto, H.; Azuma, K.; Takeda, M. Three distinct forms of type 2A protein phosphatase in human erythrocyte cytosol (1988), J. Biol. Chem., 263, 3752-3761.
[Waelkens 1987a] Waelkens, E.; Goris, P.A.; Merlevede, W. The polycation-stimulated protein phosphatases: regulation and specificity (1987), Adv. Enzyme Regul., 26, 241-270.
[Merat 1987] Merat, D.L.; Cheung, W.Y. Calmodulin-dependent protein phosphatase: isolation of subunits and reconstitution to holoenzyme (1987), Methods Enzymol., 139, 79-87.
[Tung 1985] Tung, H.Y.L.; Alemany, S.; Cohen, P. The protein phosphatases involved in cellular regulation. 2. Purification, subunit structure and properties of protein phosphatases-2A0, 2A1, and 2A2 from rabbit skeletal muscle (1985), Eur. J. Biochem., 148, 253-263.
[Kanayama 1985] Kanayama, K.; Wada, K.; Negami, A.; Yamamura, H.; Tanabe, T. Purification of protein phosphatase from hen oviduct (1985), FEBS Lett., 184, 78-81.
[Seigelchifer 1984] Seigelchifer, M.A.; Passeron, S. The separation and properties of two phosphoprotein phosphatases from the dimorphic fungus Mucor rouxii (1984), Arch. Biochem. Biophys., 229, 403-413.
[King 1984] King, M.M.; Huang, C.Y. The calmodulin-dependent activation and deactivation of the phosphoprotein phosphatase, calcineurin, and the effect of nucleotides, pyrophosphate, and divalent metal ions. Identification of calcineurin as a Zn and Fe metalloenzyme (1984), J. Biol. Chem., 259, 8847-8856.
[Honkanen 1991] Honkanen, R.E.; Zwiller, J.; Daily, S.L.; Khatra, B.S.; Dukelow, M.; Boynton, A.L. Identification, purification, and characterization of a novel serine/threonine protein phosphatase from bovine brain (1991), J. Biol. Chem., 266, 6614-6619.
[Barik 1993] Barik, S. Expression and biochemical properties of a protein serine/threonine phosphatase encoded by bacteriophage lambda (1993), Proc. Natl. Acad. Sci. USA, 90, 10633-10637.
[Haddy 1994] Haddy, A.; Rusnak, F. Overexpression and characterization of a recombinant form of rat calcineurin A (1994), Biochem. Biophys. Res. Commun., 200, 1221-1229.
[Marley 1996] Marley, A.E.; Sullivan, J.E.; Carling, D.; Abbott, W.M.; Smith, G.J.; Taylor, I.W.F.; Carey, F.; Beri, R.K. Biochemical characterization and deletion analysis of recombinant human protein phosphatase 2C (1996), Biochem. J., 320, 801-806.
[Hellstern 1997] Hellstern, S.; Dammann, H.; Husain, Q.; Mutzel, R. Overexpression, purification and characterization of Dictyostelium calcineurin A (1997), Res. Microbiol., 148, 335-343.
[Jolivet 1998] Jolivet, P.; Queiroz-Claret, C.; Bergeron, E.; Meunier, J.C. Characterization of an exocellular protein phosphatase with dual specificity from the yeast Yarrowia lipolytica (1998), Int. J. Biochem. Cell Biol., 30, 783-796.
[Mukhopadhyay 1999] Mukhopadhyay, S.; Kapatral, V.; Xu, W.; Chakrabarty, A.M. Characterization of a Hankๆs type serine/threonine kinase and serine/threonine phosphoprotein phosphatase in Pseudomonas aeruginosa (1999), J. Bacteriol., 181, 6615-6622.
[Solow 1997] Solow, B.; Young, J.C.; Kennelly, P.J. Gene cloning and expression and characterization of a toxin-sensitive protein phosphatase from the methanogenic archaeon Methanosarcina thermophila TM-1 (1997), J. Bacteriol., 179, 5072-5075.
[Kutuzov 1998] Kutuzov, M.A.; Evans, D.E.; Andreeva, A.V. Expression and characterization of PP7, a novel plant protein Ser/Thr phosphatase distantly related to RdgC/PPEF and PP5 (1998), FEBS Lett., 440, 147-152.
[Dobson 1999] Dobson, S.; May, T.; Berriman, M.; Del Vecchio, C.; Fairlamb, A.H.; Chakrabarti, D.; Barik, S. Characterization of protein Ser/Thr phosphatases of the malaria parasite, Plasmodium falciparum: inhibition of the parasitic calcineurin by cyclophilin-cyclosporin complex (1999), Mol. Biochem. Parasitol., 99, 167-181.
[Andreeva 2001a] Andreeva, A.V.; Solov'eva, O.V.; Kakuev, D.L.; Kutuzov, M.A. Purification of plant protein phosphatase PP7 and evidence for its redox regulation (2001), Arch. Biochem. Biophys., 396, 65-70.
[Awotunde 2000] Awotunde, O.S.; Sugajska, E.; Zolnierowicz, S.; Muszynska, G. Characterisation of two protein phosphatase 2A holoenzymes from maize seedlings (2000), Biochim. Biophys. Acta, 1480, 65-76.
[Jeong 2003] Jeong, J.Y.; Johns, J.; Sinclair, C.; Park, J.M.; Rossie, S. Characterization of Saccharomyces cerevisiae protein Ser/Thr phosphatase T1 and comparison to its mammalian homolog PP5 (2003), BMC Cell Biol., 4, 3.
[Swiatek 2000] Swiatek, W.; Sugajska, E.; Lankiewicz, L.; Hemmings, B.A.; Zolnierowicz, S. Biochemical characterization of recombinant subunits of type 2A protein phosphatase overexpressed in Pichia pastoris (2000), Eur. J. Biochem., 267, 5209-5216.
[Chaudhuri 2001] Chaudhuri, M. Cloning and characterization of a novel serine/threonine protein phosphatase type 5 from Trypanosoma brucei (2001), Gene, 266, 1-13.
[Pilecki 2000] Pilecki, M.; Grzyb, A.; Zien, P.; Sekula, O.; Szyszka, R. Yeast protein phosphatase active with acidic ribosomal proteins (2000), J. Basic Microbiol., 40, 251-260.
[Nakai 1974] Nakai, C.; Thomas, J.A. Properties of a phosphoprotein phosphatase from bovine heart with activity on glycogen synthase, phosphorylase, and histone (1974), J. Biol. Chem., 249, 6459-6467.
[Takezawa 2003] Takezawa, D. Characterization of a novel plant PP2C-like protein Ser/Thr phosphatase as a calmodulin-binding protein (2003), J. Biol. Chem., 278, 38076-38083.
[Lindenthal 2002] Lindenthal, C.; Klinkert, M.Q. Identification and biochemical characterisation of a protein phosphatase 5 homologue from Plasmodium falciparum (2002), Mol. Biochem. Parasitol., 120, 257-268.
[Cheng 2001] Cheng, L.Y.; Wang, J.Z.; Gong, C.X.; Pei, J.J.; Zaidi, T.; Grundke-Iqbal, I.; Iqbal, K. Multiple forms of phosphatase from human brain: isolation and partial characterization of affi-gel blue nonbinding phosphatase activities (2001), Neurochem. Res., 26, 425-438.
[de la Fuente van Bentem 2003] de la Fuente van Bentem, S.; Vossen, J.H.; Vermeer, J.E.; de Vroomen, M.J.; Gadella, T.W., Jr.; Haring, M.A.; Cornelissen, B.J. The subcellular localization of plant protein phosphatase 5 isoforms is determined by alternative splicing (2003), Plant Physiol., 133, 702-712.
[Dong 2001] Dong, L.; Ermolova, N.V.; Chollet, R. Partial purification and biochemical characterization of a heteromeric protein phosphatase 2A holoenzyme from maize (Zea mays L.) leaves that dephosphorylates C4 phosophoenolpyruvate carboxylase (2001), Planta, 213, 379-389.
[Cohen 2004] Cohen, P.T.W Overview of protein serine/threonine phosphatases (2004), Topics in Current Genetics (Arino, J. , Alexander, D. R. Eds. ) Springer, 5, 1-20.
[Chinkers 2004] Chinkers, M. PP5: the TPR phosphatase (2004), Topics in Current Genetics (Arino, J. , Alexander, D. R. Eds. ) Springer, 5, 107-130.
[Hilioti 2004] Hilioti, Z.; Cunningham, K.W. Calcineurin: roles of the Ca2+/calmodulin-dependent protein phosphatase in diverse eukaryotes (2004), Topics in Current Genetics (Arino, J. , Alexander, D. R. Eds. ) Springer, 5, 73-90.
[Shankar 1995] Shankar, S.; Kavanaugh-Black, A.; Kamath, S.; Chakrabarty, A.M. Characterization of a phosphoprotein phosphatase for the phosphorylated form of nucleoside-diphosphate kinase from Pseudomonas aeruginosa (1995), J. Biol. Chem., 270, 28246-28250.
[Zeke 2005] Zeke, T.; Morrice, N.; Vazquez-Martin, C.; Cohen, P.T. Human protein phosphatase 5 dissociates from heat-shock proteins and is proteolytically activated in response to arachidonic acid and the microtubule-depolymerizing drug nocodazole (2005), Biochem. J., 385, 45-56.
[Plummer 2005] Plummer, G.; Perreault, K.R.; Holmes, C.F.; Posse De Chaves, E.I. Activation of serine/threonine protein phosphatase-1 is required for ceramide-induced survival of sympathetic neurons (2005), Biochem. J., 385, 685-693.
[Yang 2005] Yang, J.; Roe, S.M.; Cliff, M.J.; Williams, M.A.; Ladbury, J.E.; Cohen, P.T.; Barford, D. Molecular basis for TPR domain-mediated regulation of protein phosphatase 5 (2005), EMBO J., 24, 1-10.
[Li 2005] Li, R.; Potters, M.B.; Shi, L.; Kennelly, P.J. The protein phosphatases of Synechocystis sp. strain PCC 6803: open reading frames sll1033 and sll1387 encode enzymes that exhibit both protein-serine and protein-tyrosine phosphatase activity in vitro (2005), J. Bacteriol., 187, 5877-5884.
[Swingle 2004] Swingle, M.R.; Honkanen, R.E.; Ciszak, E.M. Structural basis for the catalytic activity of human serine/threonine protein phosphatase-5 (2004), J. Biol. Chem., 279, 33992-33999.
[Zhou 2004] Zhou, G.; Golden, T.; Aragon, I.V.; Honkanen, R.E. Ser/Thr protein phosphatase 5 inactivates hypoxia-induced activation of an apoptosis signal-regulating kinase 1/MKK-4/JNK signaling cascade (2004), J. Biol. Chem., 279, 46595-46605.
[Lai 2005] Lai, S.M.; Le Moual, H. PrpZ, a Salmonella enterica serovar typhi serine/threonine protein phosphatase 2C with dual substrate specificity (2005), Microbiology, 151, 1159-1167.
[Crossthwaite 2006] Crossthwaite, A.J.; Ciruela, A.; Rayner, T.F.; Cooper, D.M. A direct interaction between the N terminus of adenylyl cyclase AC8 and the catalytic subunit of protein phosphatase 2A (2006), Mol. Pharmacol., 69, 608-617.
[Terrak 2004] Terrak, M.; Kerff, F.; Langsetmo, K.; Tao, T.; Dominguez, R. Structural basis of protein phosphatase 1 regulation (2004), Nature, 429, 780-784.
[Pullen 2004] Pullen, K.E.; Ng, H.L.; Sung, P.Y.; Good, M.C.; Smith, S.M.; Alber, T. An alternate conformation and a third metal in PstP/Ppp, the M. tuberculosis PP2C-Family Ser/Thr protein phosphatase (2004), Structure, 12, 1947-1954.
[Belakavadi 2007] Belakavadi, M.; Prabhakar, B.T.; Salimath, B.P. Purification and characterization of butyrate-induced protein phosphatase involved in apoptosis of Ehrlich ascites tumor cells (2007), Biochim. Biophys. Acta, 1770, 39-47.
[Xie 2006] Xie, X.J.; Xue, C.Z.; Huang, W.; Yu, D.Y.; Wei, Q. The beta12-beta13 loop is a key regulatory element for the activity and properties of the catalytic domain of protein phosphatase 1 and 2B (2006), Biol. Chem., 387, 1461-1467.
[Baek 2007] Baek, S.; Seeling, J.M. Identification of a novel conserved mixed-isoform B56 regulatory subunit and spatiotemporal regulation of protein phosphatase 2A during Xenopus laevis development (2007), BMC Dev. Biol., 7, 139.
[Miglietta 2006] Miglietta, A.; Bozzo, F.; Gabriel, L.; Bocca, C.; Canuto, R.A. Extracellular signal-regulated kinase 1/2 and protein phosphatase 2A are involved in the antiproliferative activity of conjugated linoleic acid in MCF-7 cells (2006), Br. J. Nutr., 96, 22-27.
[Suhre 2006] Suhre, M.H.; Wegele, H.; Wandinger, S.K. Expression, purification and refolding of the phosphatase domain of protein phosphatase 1 (Ppt1) from Saccharomyces cerevisiae (2006), Int. J. Biol. Macromol., 39, 23-28.
[Dai 2006] Dai, J.; Zhang, J.; Sun, Y.; Wu, Q.; Sun, L.; Ji, C.; Gu, S.; Feng, C.; Xie, Y.; Mao, Y. Characterization of a novel human protein phosphatase 2C family member, PP2Ckappa (2006), Int. J. Mol. Med., 17, 1117-1123.
[Rogers 2006] Rogers, J.P.; Beuscher, A.E.; Flajolet, M.; McAvoy, T.; Nairn, A.C.; Olson, A.J.; Greengard, P. Discovery of protein phosphatase 2C inhibitors by virtual screening (2006), J. Med. Chem., 49, 1658-1667.
[Rivera 2007] Rivera, J.; Abrams, C.; Hernaez, B.; Alcazar, A.; Escribano, J.M.; Dixon, L.; Alonso, C. The MyD116 African swine fever virus homologue interacts with the catalytic subunit of protein phosphatase 1 and activates its phosphatase activity (2007), J. Virol., 81, 2923-2929.
[Foley 2007] Foley, T.D.; Petro, L.A.; Stredny, C.M.; Coppa, T.M. Oxidative inhibition of protein phosphatase 2A activity: role of catalytic subunit disulfides (2007), Neurochem. Res., 32, 1957-1964.
[Buts 2006] Buts, J.P.; Dekeyser, N.; Stilmant, C.; Delem, E.; Smets, F.; Sokal, E. Saccharomyces boulardii produces in rat small intestine a novel protein phosphatase that inhibits Escherichia coli endotoxin by dephosphorylation (2006), Pediatr. Res., 60, 24-29.
[Dimitropoulou 2007] Dimitropoulou, C.; West, L.; Field, M.B.; White, R.E.; Reddy, L.M.; Falck, J.R.; Imig, J.D. Protein phosphatase 2A and Ca2+-activated K+ channels contribute to 11,12-epoxyeicosatrienoic acid analog mediated mesenteric arterial relaxation (2007), Prostaglandins Other Lipid Mediat., 83, 50-61.
[Phee 2008] Phee, B.K.; Kim, J.I.; Shin, D.H.; Yoo, J.; Park, K.J.; Han, Y.J.; Kwon, Y.K.; Cho, M.H.; Jeon, J.S.; Bhoo, S.H.; Hahn, T.R. A novel protein phosphatase indirectly regulates phytochrome-interacting factor 3 via phytochrome (2008), Biochem. J., 415, 247-255.
[Deng 2009a] Deng, X.; Gao, F.; May, W.S. Protein phosphatase 2A inactivates Bcl2s antiapoptotic function by dephosphorylation and up-regulation of Bcl2-p53 binding (2009), Blood, 113, 422-428.
[Golden 2008b] Golden, T.; Swingle, M.; Honkanen, R.E. The role of serine/threonine protein phosphatase type 5 (PP5) in the regulation of stress-induced signaling networks and cancer (2008), Cancer Metastasis Rev., 27, 169-178.
[Lu 2008] Lu, G.; Wang, Y. Functional diversity of mammalian type 2C protein phosphatase isoforms: new tales from an old family (2008), Clin. Exp. Pharmacol. Physiol., 35, 107-112.
[Yi 2008] Yi, K.D.; Simpkins, J.W. Protein phosphatase 1, protein phosphatase 2A, and calcineurin play a role in estrogen-mediated neuroprotection (2008), Endocrinology, 149, 5235-5243.
[Pulido 2008] Pulido, R.; Hooft van Huijsduijnen, R. Protein tyrosine phosphatases: dual-specificity phosphatases in health and disease (2008), FEBS J., 275, 848-866.
[Chen 2008a] Chen, L.; Dong, W.; Zou, T.; Ouyang, L.; He, G.; Liu, Y.; Qi, Y. Protein phosphatase 4 negatively regulates LPS cascade by inhibiting ubiquitination of TRAF6 (2008), FEBS Lett., 582, 2843-2849.
[Fan 2009] Fan, J.; Wu, M.; Jiang, L.; Shen, S.H. A serine/threonine protein phosphatase-like protein, CaPTC8, from Candida albicans defines a new PPM subfamily (2009), Gene, 430, 64-76.
[Sahin 2008] Sahin, F.; Celik, H.A.; Aydin, H.H.; Oktem, G.; Omay, S.B.; Saydam, G. The interaction between taxoids and serine/threonine protein phosphatase activities during taxan-induced apoptosis of HL 60 leukemic cells (2008), Hematology, 13, 215-223.
[Xie 2009] Xie, X.J.; Huang, W.; Xue, C.Z.; Wei, Q. The nonconserved N-terminus of protein phosphatase 2B confers its properties to protein phosphatase 1 (2009), IUBMB Life, 61, 178-183.
[Kim 2008] Kim, S.I.; Kwak, J.H.; Wang, L.; Choi, M.E. Protein phosphatase 2A is a negative regulator of transforming growth factor-beta1-induced TAK1 activation in mesangial cells (2008), J. Biol. Chem., 283, 10753-10763.
[Zhao 2008] Zhao, J.; Wu, H.W.; Chen, Y.J.; Tian, H.P.; Li, L.X.; Han, X.; Guo, J. Protein phosphatase 2A-negative regulation of the protective signaling pathway of Ca2+/CaM-dependent ERK activation in cerebral ischemia (2008), J. Neurosci. Res., 86, 2733-2745.
[Li 2008] Li, Y.; Wei, H.; Hsieh, T.C.; Pallas, D.C. Cdc55p-mediated E4orf4 growth inhibition in Saccharomyces cerevisiae is mediated only in part via the catalytic subunit of protein phosphatase 2A (2008), J. Virol., 82, 3612-3623.
[Wang 2008c] Wang, B.; Zhang, P.; Wei, Q. Recent progress on the structure of Ser/Thr protein phosphatases (2008), Sci. China C Life Sci., 51, 487-494.
[Cheng 2009] Cheng, W.H.; Chiang, M.H.; Hwang, S.G.; Lin, P.C. Antagonism between abscisic acid and ethylene in Arabidopsis acts in parallel with the reciprocal regulation of their metabolism and signaling pathways (2009), Plant Mol. Biol., 71, 61-80.
[Luo 2008] Luo, J.; Ma, J.; Yu, D.Y.; Bu, F.; Zhang, W.; Tu, L.H.; Wei, Q. Infusion of FK506, a specific inhibitor of calcineurin, induces potent tau hyperphosphorylation in mouse brain (2008), Brain Res. Bull., 76, 464-468.
[Matta 2008] Matta, C.; Fodor, J.; Szijgyarto, Z.; Juhasz, T.; Gergely, P.; Csernoch, L.; Zakany, R. Cytosolic free Ca2+ concentration exhibits a characteristic temporal pattern during in vitro cartilage differentiation: a possible regulatory role of calcineurin in Ca-signalling of chondrogenic cells (2008), Cell Calcium, 44, 310-323.
[Juhasz 2009] Juhasz, T.; Matta, C.; Veress, G.; Nagy, G.; Szijgyarto, Z.; Molnar, Z.; Fodor, J.; Zakany, R.; Gergely, P. Inhibition of calcineurin by cyclosporine A exerts multiple effects on human melanoma cell lines HT168 and WM35 (2009), Int. J. Oncol., 34, 995-1003.
[Tanuma 2008] Tanuma, N.; Kim, S.E.; Beullens, M.; Tsubaki, Y.; Mitsuhashi, S.; Nomura, M.; Kawamura, T.; Isono, K.; Koseki, H.; Sato, M.; Bollen, M.; Kikuchi, K.; Shima, H. Nuclear inhibitor of protein phosphatase-1 (NIPP1) directs protein phosphatase-1 (PP1) to dephosphorylate the U2 small nuclear ribonucleoprotein particle (snRNP) component, spliceosome-associated protein 155 (Sap155) (2008), J. Biol. Chem., 283, 35805-35814.
[Eto 2009] Eto, M. Regulation of cellular protein phosphatase-1 (PP1) by phosphorylation of the CPI-17 family, C-kinase-activated PP1 inhibitors (2009), J. Biol. Chem., 284, 35273-35277.
[Erdmann 2010] Erdmann, F.; Weiwad, M.; Kilka, S.; Karanik, M.; Paetzel, M.; Baumgrass, R.; Liebscher, J.; Fischer, G. The novel calcineurin inhibitor CN585 has potent immunosuppressive properties in stimulated human T cells (2010), J. Biol. Chem., 285, 1888-1898.
[Tumlin 2009] Tumlin, J.A.; Roberts, B.R.; Kokko, K.E.; El Minshawy, O.; Gooch, J.L. T-cell receptor-stimulated calcineurin activity is inhibited in isolated T cells from transplant patients (2009), J. Pharmacol. Exp. Ther., 330, 602-607.
[Zuo 2010] Zuo, Y.; Selvakumar, P.; Sharma, R.K. Molecular cloning and biochemical characterization of bovine retina calcineurin (2010), Mol. Cell. Biochem., 333, 73-82.
[Lee 2009] Lee, S.U.; Song, H.O.; Lee, W.; Singaravelu, G.; Yu, J.R.; Park, W.Y. Identification and characterization of a putative basic helix-loop-helix (bHLH) transcription factor interacting with calcineurin in C. elegans (2009), Mol. Cells, 28, 455-461.
[Kennelly 1993] Kennelly, P.J.; Oxenrider, K.A.; Leng, J.; Cantwell, J.S.; Zhao, N. Identification of a serine/threonine-specific protein phosphatase from the archaebacterium Sulfolobus solfataricus (1993), J. Biol. Chem., 268, 6505-6510.
[Oxenrider 1993] Oxenrider, K.A.; Kennelly, P.J. A protein-serine phosphatase from the halophilic archaeon Haloferax volcanii (1993), Biochem. Biophys. Res. Commun., 194, 1330-1335.
[Reimann 2013] Reimann, J.; Esser, D.; Orell, A.; Amman, F.; Pham, T.K.; Noirel, J.; Lindas A.C.; Bernander, R.; Wright, P.C.; Siebers, B.; Albers, S.V. Archaeal signal transduction: impact of protein phosphatase deletions on cell size, motility, and energy metabolism in Sulfolobus acidocaldarius (2013), Mol. Cell. Proteomics, 12, 3908-3923.
[Mai 1998] Mai, B.; Frey, G.; Swanson, R.V.; Mathur, E.J.; Stetter, K.O. Molecular cloning and functional expression of a protein-serine/threonine phosphatase from the hyperthermophilic archaeon Pyrodictium abyssi TAG11 (1998), J. Bacteriol., 180, 4030-4035.
[Peti 2013] Peti, W.; Nairn, A.C.; Page, R. Structural basis for protein phosphatase 1 regulation and specificity (2013), FEBS J., 280, 596-611.
[Amsailale 2014] Amsailale, R.; Beyaert, M.; Smal, C.; Janssens, V.; Van Den Neste, E.; Bontemps, F. Protein phosphatase 2A regulates deoxycytidine kinase activity via Ser-74 dephosphorylation (2014), FEBS Lett., 588, 727-732.
[Norris-Mullins 2014] Norris-Mullins, B.; Vacchina, P.; Morales, M.A. Catalytic activity of a novel serine/threonine protein phosphatase PP5 from Leishmania major (2014), Parasite, 21, 25.
[Rajagopalan 2018] Rajagopalan, K.; Dworkin, J. Identification and biochemical characterization of a novel protein phosphatase 2C-like Ser/Thr phosphatase in Escherichia coli (2018), J. Bacteriol., 200, e00225-18 .
[Menegatti 2015] Menegatti, A.C.O.; Vernal, J.; Terenzi, H. The unique serine/threonine phosphatase from the minimal bacterium Mycoplasma synoviae biochemical characterization and metal dependence (2015), J. Biol. Inorg. Chem., 20, 61-75 .
[Hoffman 2017] Hoffman, A.; Taleski, G.; Sontag, E. The protein serine/threonine phosphatases PP2A, PP1 and calcineurin A triple threat in the regulation of the neuronal cytoskeleton (2017), Mol. Cell. Neurosci., 84, 119-131 .